MNXR203276: reaction in the MetaNetX namespace

Reaction: S-adenosyl-L-homocysteine + N,N-dimethyl-3-hydroxy-4,5-dimethoxyphenethylamine + H(+) = S-adenosyl-L-methionine + N-methyl-3-hydroxy-4,5-dimethoxyphenethylamine
Mass and charge balanced.
Compounds:
- S-adenosyl-L-homocysteine (MNXM1102167; chebi:57856), C14H20N6O5S, charge 0, SMILES NC1=NC=NC2=C1N=CN2[C@@H]1O[C@H](CSCC[C@H]([NH3+])C(=O)[O-])[C@@H](O)[C@H]1O
- N,N-dimethyl-3-hydroxy-4,5-dimethoxyphenethylamine (MNXM1411840; chebi:231780), C12H20NO3, charge 1, SMILES COC1=CC(CC[NH+](C)C)=CC(O)=C1OC
- H(+) (MNXM1; mnx:PROTON), H, charge 1, SMILES [H+]
- S-adenosyl-L-methionine (MNXM1363767; chebi:59789), C15H23N6O5S, charge 1, SMILES C[S+](CC[C@H]([NH3+])C(=O)[O-])C[C@H]1O[C@@H](N2C=NC3=C2N=CN=C3N)[C@H](O)[C@@H]1O
- N-methyl-3-hydroxy-4,5-dimethoxyphenethylamine (MNXM1411839; chebi:231779), C11H18NO3, charge 1, SMILES C[NH2+]CCC1=CC(O)=C(OC)C(OC)=C1

The same reaction in each source database:
- Rhea 81023: N-methyl-3-hydroxy-4,5-dimethoxyphenethylamine + S-adenosyl-L-methionine = N,N-dimethyl-3-hydroxy-4,5-dimethoxyphenethylamine + S-adenosyl-L-homocysteine + H(+)
